A drug

## Properties
* Formula: C37H67NO13. C7H14O8
* Exact mass: 959.5301
* Mol weight: 960.11

## Efficacy
* Antibacterial, Protein biosynthesis inhibitor

## Targets
* 50S ribosomal subunit

## Pathways of the targets
* Ribosome (ko03010)

## Metabolism
* Enzyme: CYP3A

## Interactions
* CYP inhibition: CYP3A
* Transporter inhibition: ABCB1

## Class
* Antibacterial
* DG01551  Macrolide antibiotic
* DG01874  14-membered ring macrolide antibiotic
* Metabolizing enzyme substrate
* DG01633  CYP3A/CYP3A4 substrate
* Metabolizing enzyme inhibitor
* DG02852  CYP3A/CYP3A4 inhibitor
* Transporter inhibitor
* DG01622  ABCB1 inhibitor

This drug is Erythromycin gluceptate (USP).
KEGG drug D02524
Also called: Erythromycin glucoheptonate; Ilotycin gluceptate (TN)

## Classification
* Anatomical Therapeutic Chemical (ATC) classification > D DERMATOLOGICALS > D10 ANTI-ACNE PREPARATIONS > D10A ANTI-ACNE PREPARATIONS FOR TOPICAL USE > D10AF Antiinfectives for treatment of acne > D10AF02 Erythromycin
* Anatomical Therapeutic Chemical (ATC) classification > J ANTIINFECTIVES FOR SYSTEMIC USE > J01 ANTIBACTERIALS FOR SYSTEMIC USE > J01F MACROLIDES, LINCOSAMIDES AND STREPTOGRAMINS > J01FA Macrolides > J01FA01 Erythromycin
* Anatomical Therapeutic Chemical (ATC) classification > S SENSORY ORGANS > S01 OPHTHALMOLOGICALS > S01A ANTIINFECTIVES > S01AA Antibiotics > S01AA17 Erythromycin
* Drug groups > Antibacterial > DG01551  Macrolide antibiotic > DG01874  14-membered ring macrolide antibiotic > DG00436  Erythromycin
* Drug groups > Metabolizing enzyme substrate > DG01633  CYP3A/CYP3A4 substrate > DG00436  Erythromycin
* Drug groups > Metabolizing enzyme inhibitor > DG02852  CYP3A/CYP3A4 inhibitor > DG00436  Erythromycin
* Drug groups > Transporter inhibitor > DG01622  ABCB1 inhibitor > DG00436  Erythromycin
* Antimicrobials > Antibacterials > Protein biosynthesis inhibitor > Macrolide
* Drug metabolizing enzymes and transporters [br08309.html] > Drug metabolizing enzymes
* Drug metabolizing enzymes and transporters [br08309.html] > Drug transporters

## Comment
* ATC code: D10AF02 J01FA01 S01AA17
* Chemical structure group: DG00436
* Product (DG00436): D00140<JP/US> D01361<JP/US> D02009<JP/US> D02184<JP>

## Cross-references
* CAS: 23067-13-2
* PubChem: 17396698
* LigandBox: D02524
* J-GLOBAL: J244.808D
